OR10G8 (olfactory receptor, family 10, subfamily G, member 8)
Signalling relations curated in SPIKE. Organism: Homo sapiens.

Member of: Olfactory receptors-F10 (family)